GJB3
Organism: Homo sapiens
Protein name: Gap junction beta-3 protein

Receptors in cell-cell communication lists:
GJB3 (Gap junction beta-3 protein): listed by NeuronChatDB; Gap junction protein